IGF-I signaling pathway in nurse cell formation
Trichinella spiralis: nurse cell formation with emphasis on analogy to muscle cell repair. Zhiliang Wu, et al. Parasit Vectors. 2008;1:27-27. PMC2538513, F3

Schematic illustration of IGF-I signaling pathway in nurse cell formation. The binding of IGF-I to IGF-I receptor induces phosphorylation of the receptor, which acts through MAP-kinase kinase and/or PI3-K. Via the MAP kinase pathway, it activates cell cycle progression genes (cyclin D, cdc4, c-fos and c-jun) which proliferates satellite cells after Trichinella infection. Via the PI3-K/Akt pathway, it modulates the expression of muscle differentiation genes (p21, MyoD, Mef-2 and myogenin) which involve in the redifferentiation of satellite cells and differentiation of infected muscle cells. Also the activation of PI3-K/Akt inhibits proapoptosis by Bcl-2 family (Bax, Bad) and induces anti-apoptotic function by Bcl-2 family (Bcl-X), which contributes to the survival of nurse cells. This figure referred the review by Mourkioti and Rosenthal [].
